Schematic representation depicting the role of KMO in MM (a) pDCs trigger growth, survival, and drug resistance in MM cells
Targeting tryptophan catabolic kynurenine pathway enhances antitumor immunity and cytotoxicity in multiple myeloma. Arghya Ray, et al. Leukemia. ;34(2):567-577. PMC7132142, F7

Schematic representation depicting the role of KMO in MM (a) pDCs trigger growth, survival, and drug resistance in MM cells. Tryptophan pathway: tryptophan is degraded into kynurenine (KYN) (and downstream metabolites 3 hydroxykynurenine [3HK], 3-hydroxyanthranilic acid [3-HAA], and quinolinic acid [QA]). Tryptophan catabolic Kyn pathway is upregulated in MM, as evidenced by high KMO levels in MM cells and pDCs. Importantly, pDCs–MM interactions further upregulate KMO in MM cells, resulting in accumulation of terminal immunosuppressive metabolites mediating immunosuppression of MM-T and NK cells in the MM BM milieu. b Therapeutic potential of KMO as an immuno-metabolic target: treatment of MM-pDCs by KMO antagonists, either alone, or in combination with anti-PD-L1 Abs, generates anti-MM-specific CD8 + CTL activity, as well as enhances NK-cell-mediated anti-MM cell cytotoxicity

Automatic matches of the figure's words to Homo sapiens gene names (unchecked): KMO, PDC, IDO1, KYNU, HAAO
